FANCC
Organism: Homo sapiens
Identifier: Q00597
Protein name: Fanconi anemia group C protein

Regulation collected from pathway and interaction resources:
- FANCE (Fanconi anemia group E protein) activates FANCC [BioGRID, Cui2007, HINT, HPRD, IntAct, Lit-BM-17, MPPI, SPIKE, Wang; PMID 14625294, 11157805, 12093742, 12649160, 16127171, 16513431, 33686268, 33961781, 12239156, 15262960, 18550849, 24451376, 26277624, 17145710]
- CDK1 (Cyclin-dependent kinase 1) acts on FANCC [BioGRID, HINT, HPRD, Lit-BM-17, PhosphoPoint, SPIKE; PMID 9242535, 14499622, 16189514]
- FANCD2 (Fanconi anemia group D2 protein) activates FANCC [HPRD, Wang; PMID 11751423]
- FANCL (E3 ubiquitin-protein ligase FANCL) activates FANCC [HINT, Wang; PMID 33686268]
- HSP90AA1 (Heat shock protein HSP 90-alpha) activates FANCC [SPIKE; PMID 18266962]
- TP53 (Cellular tumor antigen p53) activates FANCC [SPIKE, Wang; PMID 18431400]
- Signalling regulators without a cited paper, each activates FANCC: ATR, CHEK1, FAAP100, FAAP24, FANCB, FANCI, FANCM [Wang]
- AR (Androgen receptor) regulates transcription of FANCC [HTRIdb; PMID 20610535]
- TP53 (Cellular tumor antigen p53) induces transcription of FANCC [DoRothEA-A, DoRothEA-reviews, ExTRI, GEREDB, HTRI, HTRIdb, PAZAR, DoRothEA confidence A; PMID 9063748]
- Transcription factors without a cited paper, each regulates transcription of FANCC: E2F4 [PAZAR, ReMap, RegNetwork, TRED, DoRothEA confidence A]
- Small molecules without a cited paper, each acts on FANCC: 2708, 460612, 5746, 60750, 6918992, 9935639 [CancerDrugsDB]
- Binding partners, no direction known: FANCA [BioGRID, Cui2007, HINT, HPRD, IntAct, Lit-BM-17, SPIKE, Wang; PMID 10210316, 20864535, 9789045, 10373536, 10627486, 33961781, 9742112, 10551855, 10961856, 11063725, 11167740, 11297559, 11750104, 12210728, 12239156, 12444097, 12692539, 12724401, 12973351, 15082718, 15299030, 16116422, 16720839, 17396147, 17671210, 18550849, 22343915, 22705371, 16189514]; FANCF [HINT, HPRD, Wang; PMID 11063725, 27986371, 33686268]; FANCG [Cui2007, HINT, HPRD, SPIKE, Wang; PMID 10373536, 10627486, 16189514]; GSTP1 [HINT, HPRD, Lit-BM-17; PMID 11433346, 14499622]; HSP90B1 [HINT, HPRD, Lit-BM-17, MPPI, SPIKE; PMID 14499622, 9596688, 16189514]; HSPA1A [HPRD, Lit-BM-17, SPIKE; PMID 11500375, 12397061, 14499622, 16713569]; HSPA1B [HINT, Lit-BM-17; PMID 11500375, 12397061, 14499622]; HSPA8 [HINT, Lit-BM-17; PMID 11500375, 14499622]; SPTAN1 [HINT, HPRD, SPIKE; PMID 10551855, 19102630, 20658648]; STAT1 [BioGRID, HINT, HPRD, InnateDB, Lit-BM-17; PMID 11520787, 10848598, 14499622]; ZBTB32 [HINT, HPRD, Lit-BM-17; PMID 10572087, 11986317, 14499622]

Intercellular roles and location: intracellular